Pathway: gluconeogenesis
Organism: Cupriavidus pinatubonensis (strain JMP 134 / LMG 1197) (Cupriavidus necator (strain JMP 134))

Class: Carbohydrate biosynthesis

Member: Fructose-1,6-bisphosphatase class 1, gene fbp (Reut_A2444), UniProt Q46YH7, EC 3.1.3.11
  beta-D-fructose 1,6-bisphosphate + H2O = beta-D-fructose 6-phosphate + phosphate [RHEA:11064]
  Cofactors: Mg(2+)
  Location: Cytoplasm
  Evidence for the pathway: by sequence model
Member: Glucose-6-phosphate isomerase 1, gene pgi1 (Reut_A1386), UniProt Q472C7, EC 5.3.1.9
  alpha-D-glucose 6-phosphate = beta-D-fructose 6-phosphate [RHEA:11816]
  Location: Cytoplasm
  Function: Catalyzes the reversible isomerization of glucose-6-phosphate to fructose-6-phosphate.
  Evidence for the pathway: by sequence model
Member: Glucose-6-phosphate isomerase 2, gene pgi2 (Reut_A1649), UniProt Q471B8, EC 5.3.1.9
  alpha-D-glucose 6-phosphate = beta-D-fructose 6-phosphate [RHEA:11816]
  Location: Cytoplasm
  Evidence for the pathway: by sequence model
Member: Triosephosphate isomerase, gene tpiA (Reut_A0959), UniProt Q473U5, EC 5.3.1.1
  D-glyceraldehyde 3-phosphate = dihydroxyacetone phosphate [RHEA:18585]
  Location: Cytoplasm
  Evidence for the pathway: by sequence model
